MNXR114765: reaction in the MetaNetX namespace

Reaction: dTDP-4-oxo-2,6-dideoxy-D-allose (MNXM11453) = dTDP-4-deoxy-4-thio-alpha-D-digitoxose (MNXM164745)
Not balanced or not checked.

The same reaction in each source database:
- KEGG R11470: dTDP-4-oxo-2,6-dideoxy-D-allose <=> dTDP-4-deoxy-4-thio-alpha-D-digitoxose
